Organism: Homo sapiens
Source: Almen2009, functional category of intercellular communication

Members (65):
1. CDH10, CDH11, CDH12, CDH15, CDH16, CDH17, CDH18, CDH19, CDH2, CDH20, CDH22, CDH24, CDH3, CDH4, CDH5, CDH6, CDH7, CDH8, CDH9, CDHR1, CDHR2, CDHR4, CDHR5, DCHS1, DCHS2, DSC1, DSC2, DSC3, DSG1, DSG2, DSG3, DSG4, FAT2, FAT4, NLGN2, NLGN3, NLGN4X, NRXN1, NRXN2, NRXN3, PCDH11Y, PCDH17, PCDH18, PCDH19, PCDH7, PCDH8, PCDH9, PCDHB1, PCDHB10, PCDHB11
2. PCDHB12, PCDHB13, PCDHB14, PCDHB15, PCDHB16, PCDHB2, PCDHB3, PCDHB4, PCDHB5, PCDHB6, PCDHB7, PCDHB8, PCDHB9, SELE, SELP

Category: cell adhesion